MNXR146574: D-glyceraldehyde-3-phosphate aldose-ketose-isomerase

Reaction: D-glyceraldehyde 3-phosphate = dihydroxyacetone phosphate
Mass and charge balanced.
Compounds:
- D-glyceraldehyde 3-phosphate (MNXM1372045; chebi:59776), C3H5O6P, charge -2, SMILES O=C[C@H](O)COP(=O)([O-])[O-]
- dihydroxyacetone phosphate (MNXM77; chebi:57642), C3H5O6P, charge -2, SMILES O=C(CO)COP(=O)([O-])[O-]
EC numbers: 5.3.1.1 (triose-phosphate isomerase)

The same reaction in each source database:
- KEGG R01015 (D-glyceraldehyde-3-phosphate aldose-ketose-isomerase): D-Glyceraldehyde 3-phosphate <=> Glycerone phosphate
- MetaCyc TRIOSEPISOMERIZATION-RXN: D-glyceraldehyde 3-phosphate <=> glycerone phosphate
- Rhea 18585: D-glyceraldehyde 3-phosphate = dihydroxyacetone phosphate
- SABIO-RK 4: D-Glyceraldehyde 3-phosphate = Glycerone phosphate
- ModelSEED rxn00747 (D-glyceraldehyde-3-phosphate aldose-ketose-isomerase; D-Glyceraldehyde-3-phosphate ketol-isomerase; D-glyceraldehyde-3-phosphate ketol-isomerase; R01015; Triosephosphate isomerase; phosphotriose isomerase; triose phosphate mutase; triose phosphoisomerase; triose-phosphate isomerase; triose-phosphateisomerase; triosephosphate isomerase): Glyceraldehyde3-phosphate = Glycerone-phosphate
- ModelSEED rxn27386 (triose-phosphate isomerase; D-Glyceraldehyde-3-phosphate ketol-isomerase; D-glyceraldehyde-3-phosphate aldose-ketose-isomerase; D-glyceraldehyde-3-phosphate ketol-isomerase; TRIOSEPISOMERIZATION-RXN.d; Triosephosphate isomerase; phosphotriose isomerase; triose phosphate mutase; triose phosphoisomerase; triose-phosphateisomerase; triosephosphate isomerase): Glyceraldehyde3-phosphate = Glycerone-phosphate
- ModelSEED rxn33035 (Triosephosphate isomerase; D-Glyceraldehyde-3-phosphate ketol-isomerase; D-glyceraldehyde-3-phosphate aldose-ketose-isomerase; D-glyceraldehyde-3-phosphate ketol-isomerase; phosphotriose isomerase; rxn1582_m; triose phosphate mutase; triose phosphoisomerase; triose-phosphate isomerase; triose-phosphateisomerase; triosephosphate isomerase): Glyceraldehyde3-phosphate = Glycerone-phosphate
- VMH TPI: Dihydroxyacetone phosphate => Glyceraldehyde 3-phosphate
